Organism: Pseudomonas aeruginosa PAO1
Source: PAMDB

## Reactions of these enzymes among the pathway's metabolites
1. Succinyl-CoA + Adenosine diphosphate + Phosphate + ADP => Adenosine triphosphate + Coenzyme A + Succinic acid; enzyme: Succinyl-CoA ligase [ADP-forming] subunit alpha (sucD), Succinyl-CoA ligase [ADP-forming] subunit beta (sucC)

## Proteins
2-oxoglutarate dehydrogenase E1 component (sucA, PA1585); Aconitate hydratase 1 (acnA, PA1562); Aconitate hydratase 2 (acnB, PA1787); Citrate synthase (gltA, PA1580); Dihydrolipoyllysine-residue acetyltransferase component of pyruvate dehydrogenase complex (aceF, PA5016); Dihydrolipoyllysine-residue succinyltransferase component of 2-oxoglutarate dehydrogenase complex (sucB, PA1586); Fumarate hydratase class II (fumC, PA0854); Isocitrate dehydrogenase [NADP] (icd, PA2623); Malate:quinone oxidoreductase (mqo, PA3452); Phosphoenolpyruvate carboxykinase [ATP] (pckA, PA5192); Pyruvate dehydrogenase E1 component (aceE, PA5015); Succinate dehydrogenase cytochrome b556 subunit (sdhC, PA1581); Succinate dehydrogenase flavoprotein subunit (sdhA, PA1583); Succinate dehydrogenase hydrophobic membrane anchor subunit (sdhD, PA1582); Succinate dehydrogenase iron-sulfur subunit (sdhB, PA1584); Succinyl-CoA ligase [ADP-forming] subunit alpha (sucD, PA1589); Succinyl-CoA ligase [ADP-forming] subunit beta (sucC, PA1588)

## Metabolites
ADP; Acetic acid; Acetyl-CoA; Adenosine triphosphate; Carbon dioxide; Citric acid; Coenzyme A; Enzyme N6-(dihydrolipoyl)lysine; Fumaric acid; Hydrogen ion; Hydroquinone; Isocitric acid; L-Malic acid; NAD; NADH; NADP; NADPH; Oxalacetic acid; Oxalosuccinic acid; Oxoglutaric acid; Phosphate; Phosphoenolpyruvic acid; Pyruvic acid; Quinone; Succinic acid; Succinyl-CoA; Thiamine pyrophosphate; Water; alpha-Ketoglutarate; cis-Aconitic acid

Pathway: Citrate cycle (TCA cycle) (pae00020)